Targeting Notch signalling pathway regulates angiogenesis in the pathological ovary
The role of Notch signalling in ovarian angiogenesis. Qi Xie, et al. J Ovarian Res. 2017;10:13. PMC5346233, F2

Targeting Notch signalling pathway regulates angiogenesis in the pathological ovary. Interaction of Notch receptors with Notch ligands, such as Delta-like or Jagged, between two endothelial tip cells and stalk cells leads to a cascade of proteolytic cleavages. Notch intracellular domain (NICD) is released from the cell membrane by γ-secretase complex. Then, NICD translocates to the nucleus, where it interacts with the DNA-binding protein RBP-Jkappa, thus further activating the transcription of Notch target genes. Further, endothelial cell are activated and network formation is induced during angiogenesis in pathological ovary. Different strategies have been used to block Notch signalling by using anti-Dll4 monoclonal antibodies, γ-secretase inhibitors, anti-Notch antibodies, or Notch1-trap. Given that crosstalking of VEGF and Notch play an important role in angiogenesis in pathological ovary, VEGF could be blocked by anti-VEGF antibodies

Possible Homo sapiens genes, matched automatically to the figure's text: NOTCH4, NOTCH2, NOTCH1, NOTCH3
Possible Mus musculus genes, matched automatically to the figure's text: tip, Notch4, Notch2, Notch1, Notch3, Cor, Csl
